RNF4 (ring finger protein 4)
Signalling relations curated in SPIKE. Organism: Homo sapiens.

Interacts with: SKIL (Y2H) [PMID 15231748]; AR (IP) [PMID 11719514, 16713569]; UEVLD (Y2H) [PMID 19549727]; TRPS1 (Y2H) [PMID 12885770]; UBE2E3 (Y2H) [PMID 19549727]; UBE2D1 (Y2H) [PMID 19549727]; UBE2I (Y2H) [PMID 19549727]; UBE2D3 (Y2H) [PMID 19549727]; UBE2D2 (Y2H) [PMID 19549727]; UBE2E1 (Y2H) [PMID 19549727]; UBE2D4 (Y2H) [PMID 19549727]; UBE2L6 (Y2H) [PMID 19549727]; NFATC2IP (IP) [PMID 17762865]